Organism: Homo sapiens

Regulation collected from pathway and interaction resources:
1. FOXP3 (Forkhead box protein P3) regulates transcription of [this gene product] [HTRIdb; PMID 20554955]

Intercellular roles and location: intracellular, receptor

Target: PLCH1
Identifier: Q4KWH8
Protein name: 1-phosphatidylinositol 4,5-bisphosphate phosphodiesterase eta-1